Pathway figure: Putative schematic diagram of glutamatergic synaptogenesis integrating trans-synaptic adhesion, postsynaptic scaffold assembly, and DISC1-linked spine regulatory pathways
Paper: Genetic interaction of DISC1 and Neuroligin in regulation of glutamatergic synaptogenesis. Takato Honda, et al. Front Neurosci. 2026 May 28;20(NA). PMC13253749, F3
Possible Homo sapiens genes, matched automatically to the figure's text: DISC1, TARP, RAC1, MAP1B, CTNNB1, BDNF

Caption: Putative schematic diagram of glutamatergic synaptogenesis integrating trans-synaptic adhesion, postsynaptic scaffold assembly, and DISC1-linked spine regulatory pathways. A presynaptic terminal (top) releases glutamate in a Ca2+-dependent manner into the synaptic cleft, where it engages postsynaptic receptors embedded in a dendritic spine on the postsynaptic dendrite (bottom). Across the cleft, presynaptic Neurexin and postsynaptic Neuroligin form an adhesion bridge that aligns pre- and postsynaptic specializations. On the postsynaptic side, Neuroligin couples to the excitatory scaffold PSD-95, linking adhesion to PSD assembly and receptor organization. This adhesion–scaffold axis coordinates the accumulation and stabilization of ionotropic glutamate receptors (NMDAR and AMPAR) and associated regulatory elements, including TARP, promoting synaptic receptor trapping and functional maturation. Within the PSD, multilayer scaffolding is represented by GKAP, Shank, and Homer. Downstream of mGluR5, G-protein (G-prot) signaling interfaces with local mRNA translation, regulated by FMRP, consistent with models in which group I mGluR signaling and translational control shape synaptic remodeling. The postsynaptic regulatory node centered on DISC1, linked to Kalirin-7 and downstream effectors that modulate spine structure and biochemical state, including PP1, GSK3 (inactive/active states indicated), β-catenin, PDE4, and cAMP. A proposed integrative pathway is emphasized wherein the Neurexin/Neuroligin complex interfaces functionally with a DISC1/Kalirin-7 module to influence spine morphogenesis and synapse stabilization, with RAC1 shown as a downstream small GTPase implicated in actin remodeling. Postsynaptic structural output is represented by F-actin remodeling and activity-linked kinase signaling (CaMKII) within the dendritic spine compartment. Additional DISC1-associated components depicted include Dysbindin and MAP1B, linking synaptic signaling to broader cytoskeleton & microtubule regulation, as well as schematic downstream outputs related to neural progenitor proliferation and neural development and synaptic plasticity, including a cAMP-linked effector axis labeled PAC and downstream transcriptional/signaling mediators such as PKA, CREB, and BDNF
